S100A3
Organism: Homo sapiens
Identifier: P33764
Protein name: Protein S100-A3

Regulation collected from pathway and interaction resources:
- FOXP3 (Forkhead box protein P3) regulates transcription of S100A3 [HTRIdb; PMID 20554955]
- Binding partners, no direction known: S100A1 [HuRI, SPIKE; PMID 15171681]; S100A2 [HuRI, IntAct; PMID 32296183]; S100A3 [HINT, HPRD; PMID 12045193, 12136135, 21377473]

Intercellular roles and location: extracellular, intracellular, ligand, secreted